thiamine diphosphate salvage III

Source: MetaCyc pathway diagram

Processes:
1. ATP + thiamine => AMP + thiamine diphosphate + H+
   catalysed by: thiamine pyrophosphokinase 1; YOR143C; ThiN; thiamine pyrophosphokinase 2

Identifier: PWY-6898
